L-phenylalanine biosynthesis: steps and enzymes across species

Class: Amino-acid biosynthesis. Curated in 49 organisms.

Sub-pathway: L-arogenate from prephenate (L-Asp route)
Step 1 of 1:
- Bifunctional aspartate aminotransferase and glutamate/aspartate-prephenate aminotransferase (EC 2.6.1.1, 2.6.1.78, 2.6.1.79), 2 proteins: L-aspartate + 2-oxoglutarate = oxaloacetate + L-glutamate; L-arogenate + oxaloacetate = prephenate + L-aspartate; L-arogenate + 2-oxoglutarate = prephenate + L-glutamate

Sub-pathway: L-arogenate from prephenate (L-Glu route)
Step 1 of 1:
- Bifunctional aspartate aminotransferase and glutamate/aspartate-prephenate aminotransferase (EC 2.6.1.1, 2.6.1.78, 2.6.1.79), 2 proteins: L-aspartate + 2-oxoglutarate = oxaloacetate + L-glutamate; L-arogenate + oxaloacetate = prephenate + L-aspartate; L-arogenate + 2-oxoglutarate = prephenate + L-glutamate

Sub-pathway: L-phenylalanine from L-arogenate
Step 1 of 1:
- Arogenate dehydratase/prephenate dehydratase 1, chloroplastic (EC 4.2.1.51, 4.2.1.91), 1 protein: L-arogenate + H(+) = L-phenylalanine + CO2 + H2O; prephenate + H(+) = 3-phenylpyruvate + CO2 + H2O
- Arogenate dehydratase/prephenate dehydratase 2, chloroplastic (EC 4.2.1.51, 4.2.1.91), 1 protein: L-arogenate + H(+) = L-phenylalanine + CO2 + H2O; prephenate + H(+) = 3-phenylpyruvate + CO2 + H2O
- Arogenate dehydratase 3, chloroplastic (EC 4.2.1.91), 1 protein: L-arogenate + H(+) = L-phenylalanine + CO2 + H2O
- Arogenate dehydratase 4, chloroplastic (EC 4.2.1.91), 1 protein: L-arogenate + H(+) = L-phenylalanine + CO2 + H2O
- Arogenate dehydratase 5, chloroplastic (EC 4.2.1.91), 1 protein: L-arogenate + H(+) = L-phenylalanine + CO2 + H2O
- Arogenate dehydratase/prephenate dehydratase 6, chloroplastic (EC 4.2.1.51, 4.2.1.91), 1 protein: L-arogenate + H(+) = L-phenylalanine + CO2 + H2O; prephenate + H(+) = 3-phenylpyruvate + CO2 + H2O
- Arogenate dehydratase 1 (EC 4.2.1.91), 1 protein: L-arogenate + H(+) = L-phenylalanine + CO2 + H2O
- Arogenate dehydratase 2 (EC 4.2.1.91, 4.2.1.51), 1 protein: prephenate + H(+) = 3-phenylpyruvate + CO2 + H2O; L-arogenate + H(+) = L-phenylalanine + CO2 + H2O
- Arogenate dehydratase 3 (EC 4.2.1.91, 4.2.1.51), 1 protein: prephenate + H(+) = 3-phenylpyruvate + CO2 + H2O; L-arogenate + H(+) = L-phenylalanine + CO2 + H2O
- Cyclohexadienyl dehydratase (EC 4.2.1.51, 4.2.1.91), 1 protein: prephenate + H(+) = 3-phenylpyruvate + CO2 + H2O; L-arogenate + H(+) = L-phenylalanine + CO2 + H2O

Sub-pathway: phenylpyruvate from prephenate
Step 1 of 1:
- Prephenate dehydratase (EC 4.2.1.51), 24 proteins: prephenate + H(+) = 3-phenylpyruvate + CO2 + H2O
- Bifunctional chorismate mutase/prephenate dehydratase (EC 5.4.99.5, 4.2.1.51), 12 proteins: chorismate = prephenate; prephenate + H(+) = 3-phenylpyruvate + CO2 + H2O
- Probable prephenate dehydratase (EC 4.2.1.51), 1 protein: prephenate + H(+) = 3-phenylpyruvate + CO2 + H2O
- Arogenate dehydratase/prephenate dehydratase 1, chloroplastic (EC 4.2.1.51, 4.2.1.91), 1 protein: L-arogenate + H(+) = L-phenylalanine + CO2 + H2O; prephenate + H(+) = 3-phenylpyruvate + CO2 + H2O
- Arogenate dehydratase/prephenate dehydratase 2, chloroplastic (EC 4.2.1.51, 4.2.1.91), 1 protein: L-arogenate + H(+) = L-phenylalanine + CO2 + H2O; prephenate + H(+) = 3-phenylpyruvate + CO2 + H2O
- Arogenate dehydratase/prephenate dehydratase 6, chloroplastic (EC 4.2.1.51, 4.2.1.91), 1 protein: L-arogenate + H(+) = L-phenylalanine + CO2 + H2O; prephenate + H(+) = 3-phenylpyruvate + CO2 + H2O
- Cyclohexadienyl dehydratase (EC 4.2.1.51, 4.2.1.91), 1 protein: prephenate + H(+) = 3-phenylpyruvate + CO2 + H2O; L-arogenate + H(+) = L-phenylalanine + CO2 + H2O
- Bifunctional N-acyl-homoserine lactone acylase/prephenate dehydratase (EC 3.5.1.97, 4.2.1.51), 1 protein: an N-acyl-L-homoserine lactone + H2O = L-homoserine lactone + a carboxylate; prephenate + H(+) = 3-phenylpyruvate + CO2 + H2O
- Putative prephenate dehydratase (EC 4.2.1.51), 1 protein: prephenate + H(+) = 3-phenylpyruvate + CO2 + H2O

Sub-pathway: L-phenylalanine from phenylpyruvate (ArAT route)
Step 1 of 1:
- Aromatic/aminoadipate aminotransferase 1 (EC 2.6.1.39, 2.6.1.57), 1 protein: an aromatic L-alpha-amino acid + 2-oxoglutarate = an aromatic oxo-acid + L-glutamate; an aromatic L-alpha-amino acid + 4-methylsulfanyl-2-oxobutanoate = an aromatic oxo-acid + L-methionine; L-2-aminoadipate + 2-oxoglutarate = 2-oxoadipate + L-glutamate
- Aromatic-amino-acid aminotransferase (EC 2.6.1.57, 2.6.1.107), 1 protein: an aromatic L-alpha-amino acid + 2-oxoglutarate = an aromatic oxo-acid + L-glutamate; (3S)-3-methyl-L-phenylalanine + 2-oxoglutarate = (3S)-2-oxo-3-phenylbutanoate + L-glutamate
- Aromatic-amino-acid aminotransferase (EC 2.6.1.57), 1 protein: an aromatic L-alpha-amino acid + 2-oxoglutarate = an aromatic oxo-acid + L-glutamate

Sub-pathway: L-phenylalanine from phenylpyruvate (PDH route)
Step 1 of 1:
- Phenylalanine dehydrogenase (EC 1.4.1.20), 7 proteins: L-phenylalanine + NAD(+) + H2O = 3-phenylpyruvate + NH4(+) + NADH + H(+)
